Organism: Solanum lycopersicum (Tomato) (Lycopersicon esculentum)

Sub-pathway: myo-inositol from D-glucose 6-phosphate
Step 2 of 2: Inositol monophosphatase 1, gene IMP1, UniProt P54926, EC 3.1.3.25
  a myo-inositol phosphate + H2O = myo-inositol + phosphate [RHEA:24056] PMID:8718627
  Cofactors: Mg(2+)
  Function: Responsible for the provision of inositol required for synthesis of phosphatidylinositol and polyphosphoinositides.
Step 2 of 2: Inositol monophosphatase 2, gene IMP2, UniProt P54927, EC 3.1.3.25
  a myo-inositol phosphate + H2O = myo-inositol + phosphate [RHEA:24056] PMID:8718627
  Cofactors: Mg(2+)
Step 2 of 2: Inositol monophosphatase 3, gene IMP3, UniProt P54928, EC 3.1.3.25
  a myo-inositol phosphate + H2O = myo-inositol + phosphate [RHEA:24056] PMID:8718627
  Cofactors: Mg(2+)
  Function: Responsible for the provision of inositol required for synthesis of phosphatidylinositol and polyphosphoinositides.

Pathway: myo-inositol biosynthesis (polyol metabolism) in Solanum lycopersicum (Tomato) (Lycopersicon esculentum).
